neferine
Rattus norvegicus, Comparative Toxicogenomics Database, MeSH C057222

Interactions in context:
- neferine inhibits the reaction [Aluminum Chloride results in increased activity of ACHE protein] (PMID 31860774)
- neferine inhibits the reaction [Diethylnitrosamine results in increased expression of AKT1 mRNA] (PMID 30423403)
- neferine inhibits the reaction [Diethylnitrosamine results in decreased expression of BAX mRNA] (PMID 30423403)
- neferine inhibits the reaction [Diethylnitrosamine results in decreased expression of BAX protein] (PMID 30423403)
- neferine inhibits the reaction [Diethylnitrosamine results in increased expression of BCL2 mRNA] (PMID 30423403)
- neferine inhibits the reaction [Diethylnitrosamine results in increased expression of BCL2 protein] (PMID 30423403)
- neferine inhibits the reaction [Diethylnitrosamine results in decreased expression of CASP3 mRNA] (PMID 30423403)
- neferine inhibits the reaction [Diethylnitrosamine results in decreased expression of CASP3 protein] (PMID 30423403)
- neferine inhibits the reaction [Diethylnitrosamine results in decreased expression of CASP9 mRNA] (PMID 30423403)
- neferine inhibits the reaction [Diethylnitrosamine results in decreased expression of CASP9 protein] (PMID 30423403)
- neferine inhibits the reaction [Aluminum Chloride results in decreased expression of CAT protein] (PMID 31860774)
- neferine inhibits the reaction [Diethylnitrosamine results in decreased activity of CAT protein] (PMID 30423403)
- neferine inhibits the reaction [Aluminum Chloride results in decreased expression of CHUK protein] (PMID 31860774)
- neferine inhibits the reaction [Diethylnitrosamine results in increased expression of CYP2E1 mRNA] (PMID 30423403)
- neferine inhibits the reaction [Aluminum Chloride results in increased expression of IL1B protein] (PMID 31860774)
- neferine inhibits the reaction [Aluminum Chloride results in increased expression of IL6 protein] (PMID 31860774)
- neferine inhibits the reaction [Diethylnitrosamine results in increased expression of MTOR mRNA] (PMID 30423403)
- neferine inhibits the reaction [Diethylnitrosamine results in increased expression of NFKB1 mRNA] (PMID 30423403)
- neferine inhibits the reaction [Aluminum Chloride results in increased expression of NFKBIA protein] (PMID 31860774)
- neferine inhibits the reaction [Aluminum Chloride results in increased expression of NOS1 protein] (PMID 31860774)
- neferine inhibits the reaction [Diethylnitrosamine results in increased expression of PIK3R1 mRNA] (PMID 30423403)
- neferine inhibits the reaction [Aluminum Chloride results in increased expression of PTGS2 protein] (PMID 31860774)
- neferine inhibits the reaction [Diethylnitrosamine results in increased expression of PTGS2 mRNA] (PMID 30423403)
- neferine inhibits the reaction [Diethylnitrosamine results in increased expression of PTGS2 protein] (PMID 30423403)
- neferine inhibits the reaction [Aluminum Chloride results in increased expression of TNF protein] (PMID 31860774)
- neferine inhibits the reaction [Diethylnitrosamine results in decreased expression of TP53 mRNA] (PMID 30423403)
- neferine inhibits the reaction [Diethylnitrosamine results in increased expression of VEGFA mRNA] (PMID 30423403)
- neferine inhibits the reaction [Diethylnitrosamine results in increased expression of VEGFA protein] (PMID 30423403)

Effects on cell and tissue processes:
- neferine inhibits the reaction [Diethylnitrosamine results in decreased ATP hydrolysis activity], in Lung, Membranes (PMID 30423403)
- neferine inhibits the reaction [Diethylnitrosamine results in decreased fucose biosynthetic process], in Lung (PMID 30423403)
- neferine inhibits the reaction [Diethylnitrosamine results in increased fucose biosynthetic process], in Serum (PMID 30423403)
- neferine inhibits the reaction [[Aluminum Chloride affects glutathione biosynthetic process] which results in decreased abundance of Glutathione], in Hippocampus (PMID 31860774)
- neferine inhibits the reaction [Diethylnitrosamine results in decreased glutathione biosynthetic process], in Lung (PMID 30423403)
- neferine inhibits the reaction [Diethylnitrosamine results in decreased glutathione peroxidase activity], in Lung (PMID 30423403)
- neferine inhibits the reaction [Diethylnitrosamine results in decreased glutathione transferase activity], in Lung (PMID 30423403)
- neferine inhibits the reaction [Diethylnitrosamine results in decreased glycoprotein biosynthetic process], in Lung (PMID 30423403)
- neferine inhibits the reaction [Diethylnitrosamine results in increased glycoprotein biosynthetic process], in Serum (PMID 30423403)
- neferine inhibits the reaction [Diethylnitrosamine results in decreased hexose biosynthetic process], in Lung (PMID 30423403)
- neferine inhibits the reaction [Diethylnitrosamine results in increased hexose biosynthetic process], in Serum (PMID 30423403)
- neferine inhibits the reaction [Aluminum Chloride results in increased lactate dehydrogenase activity], in Hippocampus (PMID 31860774)
- neferine inhibits the reaction [[Aluminum Chloride affects lipid catabolic process] which results in increased abundance of Malondialdehyde], in Hippocampus (PMID 31860774)
- neferine inhibits the reaction [Diethylnitrosamine results in increased lipid catabolic process], in Lung (PMID 30423403)
- neferine inhibits the reaction [Aluminum Chloride results in decreased memory] (PMID 31860774)
- neferine inhibits the reaction [Aluminum Chloride affects neuron cellular homeostasis], in Hippocampus (PMID 31860774)
- neferine inhibits the reaction [[Aluminum Chloride affects nitric oxide biosynthetic process] which results in increased abundance of Nitric Oxide], in Hippocampus (PMID 31860774)
- neferine inhibits the reaction [Diethylnitrosamine results in increased protein oxidation], in Lung (PMID 30423403)
- neferine inhibits the reaction [Aluminum Chloride results in increased P-type sodium:potassium-exchanging transporter activity], in Hippocampus (PMID 31860774)
- neferine inhibits the reaction [Diethylnitrosamine results in increased reactive oxygen species biosynthetic process], in Lung (PMID 30423403)
- neferine inhibits the reaction [Diethylnitrosamine results in decreased superoxide dismutase activity], in Lung (PMID 30423403)
